Organism: Homo sapiens
Source: Almen2009, functional category of intercellular communication
Parent category: receptor

Members (5):
- GUCY2C, GUCY2F, NPR1, NPR2, NPR3

Category: retinal guanylyl cyclase